GIN1 (gypsy retrotransposon integrase 1)
Signalling relations curated in SPIKE. Organism: Homo sapiens.

- Interacts with: CPSF6 (Y2H) [PMID 16189514]